Dimethoate
Rattus norvegicus, Comparative Toxicogenomics Database, MeSH D004117

Dimethoate results in increased expression of protein:
- Crp, Gpt, Rela (PMID 39419344)
- Fshb, Lhb, Ptgs2 (PMID 19579042)
- Cat, Gsr (PMID 16112789)
- Gfap, S100b (PMID 21941777)

Dimethoate results in decreased expression of mRNA:
- Chrm1, Chrm2, Chrm3 (PMID 15033006)
- Cyp11a1, Hsd17b3, Hsd3b3 (PMID 26769589)
- Wnt3a, Wnt7a (PMID 39419344)
- Star (PMID 19579042)

Dimethoate results in decreased activity of protein:
- Kmo, Kyat1, Pdxk (PMID 2119399)
- Ache (PMID 15033006)
- Bche (PMID 30243730)
- Cat (PMID 26769589)

Dimethoate results in decreased expression of protein:
- Chrm1, Chrm2 (PMID 14694657)
- Ache (PMID 25967365)
- Ctnnb1 (PMID 39419344)
- Star (PMID 19579042)

Dimethoate results in increased expression of mRNA:
- Gfap, S100b (PMID 21941777)
- Cyp2d1 (PMID 25967365)

Dimethoate results in increased activity of protein:
- Cat (PMID 11834209)
- G6pd (PMID 16112789)

Dimethoate affects the activity of protein:
- Ache (PMID 25082528)

Interactions in context:
- Acetylcysteine inhibits the reaction [Dimethoate results in decreased activity of ACHE protein] (PMID 26769589)
- Acetylcysteine inhibits the reaction [Dimethoate results in decreased activity of CAT protein] (PMID 26769589)
- [Chlorpyrifos co-treated with Dimethoate] results in decreased activity of CAT protein (PMID 39419344)
- [Dimethoate co-treated with Malathion] results in increased activity of CAT protein (PMID 11834209)
- [Phorate co-treated with acephate co-treated with Dichlorvos co-treated with Dimethoate] results in decreased activity of CAT protein (PMID 22034174)
- Vitamin E inhibits the reaction [Dimethoate results in increased activity of CAT protein] (PMID 11834209)
- [Chlorpyrifos co-treated with Dimethoate] results in increased expression of CRP protein (PMID 39419344)
- [Chlorpyrifos co-treated with Dimethoate] results in decreased expression of CTNNB1 protein (PMID 39419344)
- Acetylcysteine inhibits the reaction [Dimethoate results in decreased expression of CYP11A1 mRNA] (PMID 26769589)
- [Chlorpyrifos co-treated with Dimethoate] results in increased expression of GPT protein (PMID 39419344)
- [Chlorpyrifos co-treated with Dimethoate] results in increased expression of HOXA10 mRNA (PMID 39419344)
- [Chlorpyrifos co-treated with Dimethoate] results in increased expression of HOXA11 mRNA (PMID 39419344)
- Acetylcysteine inhibits the reaction [Dimethoate results in decreased expression of HSD17B3 mRNA] (PMID 26769589)
- Acetylcysteine inhibits the reaction [Dimethoate results in decreased expression of HSD3B3 mRNA] (PMID 26769589)
- [Chlorpyrifos co-treated with Dimethoate] results in increased expression of IL6 protein (PMID 39419344)
- rofecoxib inhibits the reaction [Dimethoate results in increased expression of LHB protein] (PMID 19579042)
- [Dimethoate co-treated with Eicosapentaenoic Acid] results in increased expression of PTGS2 protein (PMID 22476691)
- Docosahexaenoic Acids inhibits the reaction [Dimethoate results in increased expression of PTGS2 protein] (PMID 22476691)
- docosapentaenoic acid inhibits the reaction [Dimethoate results in increased expression of PTGS2 protein] (PMID 22476691)
- [Chlorpyrifos co-treated with Dimethoate] results in increased expression of RELA protein (PMID 39419344)
- Acetylcysteine inhibits the reaction [Dimethoate results in decreased expression of STAR mRNA] (PMID 26769589)
- Arachidonic Acid inhibits the reaction [Dimethoate results in decreased expression of STAR protein] (PMID 22476691)
- Eicosapentaenoic Acid promotes the reaction [Dimethoate results in decreased expression of STAR protein] (PMID 22476691)
- [Chlorpyrifos co-treated with Dimethoate] results in decreased expression of WNT3A mRNA (PMID 39419344)
- [Chlorpyrifos co-treated with Dimethoate] results in decreased expression of WNT5A mRNA (PMID 39419344)
- [Chlorpyrifos co-treated with Dimethoate] results in decreased expression of WNT7A mRNA (PMID 39419344)

Effects on cell and tissue processes:
- [Dimethoate co-treated with adrenic acid] results in decreased 17-beta-hydroxysteroid dehydrogenase (NADP+) activity, in Testis, Leydig Cells (PMID 22476691)
- [Dimethoate co-treated with Arachidonic Acid] results in decreased 17-beta-hydroxysteroid dehydrogenase (NADP+) activity, in Testis, Leydig Cells (PMID 22476691)
- Dimethoate inhibits the reaction [alpha-Linolenic Acid results in increased 17-beta-hydroxysteroid dehydrogenase (NADP+) activity], in Testis, Leydig Cells (PMID 22476691)
- Dimethoate inhibits the reaction [Docosahexaenoic Acids results in increased 17-beta-hydroxysteroid dehydrogenase (NADP+) activity], in Testis, Leydig Cells (PMID 22476691)
- Dimethoate inhibits the reaction [docosapentaenoic acid results in increased 17-beta-hydroxysteroid dehydrogenase (NADP+) activity], in Testis, Leydig Cells (PMID 22476691)
- Dimethoate inhibits the reaction [Eicosapentaenoic Acid results in increased 17-beta-hydroxysteroid dehydrogenase (NADP+) activity], in Testis, Leydig Cells (PMID 22476691)
- Dimethoate promotes the reaction [8,11,14-Eicosatrienoic Acid results in decreased 17-beta-hydroxysteroid dehydrogenase (NADP+) activity], in Testis, Leydig Cells (PMID 22476691)
- Dimethoate promotes the reaction [docosapentaenoic acid results in decreased 17-beta-hydroxysteroid dehydrogenase (NADP+) activity], in Testis, Leydig Cells (PMID 22476691)
- Dimethoate promotes the reaction [Linoleic Acid results in decreased 17-beta-hydroxysteroid dehydrogenase (NADP+) activity], in Testis, Leydig Cells (PMID 22476691)
- Dimethoate results in decreased 17-beta-hydroxysteroid dehydrogenase (NADP+) activity, in Testis, Leydig Cells (PMID 22476691)
- Dimethoate results in increased apoptotic process, in Uterus, Epithelial Cells (PMID 39419344)
- [adrenic acid co-treated with Dimethoate] affects arachidonic acid metabolic process, in Testis, Leydig Cells, Mitochondria (PMID 22476691)
- Dimethoate affects arachidonic acid metabolic process, in Testis, Leydig Cells, Mitochondria (PMID 22476691)
- Dimethoate affects the reaction [8,11,14-Eicosatrienoic Acid affects arachidonic acid metabolic process], in Testis, Leydig Cells, Mitochondria (PMID 22476691)
- Dimethoate affects the reaction [alpha-Linolenic Acid affects arachidonic acid metabolic process], in Testis, Leydig Cells, Mitochondria (PMID 22476691)
- Dimethoate affects the reaction [Arachidonic Acid affects arachidonic acid metabolic process], in Testis, Leydig Cells, Mitochondria (PMID 22476691)
- Dimethoate affects the reaction [Eicosapentaenoic Acid affects arachidonic acid metabolic process], in Testis, Leydig Cells, Mitochondria (PMID 22476691)
- Dimethoate results in decreased arachidonic acid metabolic process, in Testis, Cells, Cultured, Mitochondria (PMID 19579042)
- [Docosahexaenoic Acids co-treated with Dimethoate] affects arachidonic acid metabolic process, in Testis, Leydig Cells, Mitochondria (PMID 22476691)
- [docosapentaenoic acid co-treated with Dimethoate] affects arachidonic acid metabolic process, in Testis, Leydig Cells, Mitochondria (PMID 22476691)
- rofecoxib inhibits the reaction [Dimethoate results in decreased arachidonic acid metabolic process], in Testis, Cells, Cultured, Mitochondria (PMID 19579042)
- Dimethoate affects calcium ion homeostasis, in Pancreatic Stellate Cells, Cells, Cultured (PMID 30243730)
- Thapsigargin affects the reaction [Dimethoate affects calcium ion homeostasis], in Pancreatic Stellate Cells, Cells, Cultured (PMID 30243730)
- Dimethoate results in decreased carboxylic ester hydrolase activity, in Pancreatic Stellate Cells, Cells, Cultured (PMID 30243730)
- Dimethoate results in decreased cell growth, in Pancreatic Stellate Cells, Cells, Cultured (PMID 30243730)
- Acetylcysteine inhibits the reaction [Dimethoate affects cell redox homeostasis], in Testis (PMID 26769589)
- Acetylcysteine inhibits the reaction [[Dimethoate affects cell redox homeostasis] which results in decreased abundance of Sulfhydryl Compounds], in Testis (PMID 26769589)
- Dimethoate affects cell redox homeostasis, in Testis (PMID 26769589)
- [Dimethoate affects cell redox homeostasis] which results in decreased abundance of Sulfhydryl Compounds, in Testis (PMID 26769589)
- 8,11,14-Eicosatrienoic Acid inhibits the reaction [Dimethoate results in decreased cholesterol biosynthetic process], in Testis, Leydig Cells, Mitochondria (PMID 22476691)
- Arachidonic Acid inhibits the reaction [Dimethoate results in decreased cholesterol biosynthetic process], in Testis, Leydig Cells, Mitochondria (PMID 22476691)
- [Dimethoate co-treated with adrenic acid] results in decreased cholesterol biosynthetic process, in Testis, Leydig Cells, Mitochondria (PMID 22476691)
- [Dimethoate co-treated with Docosahexaenoic Acids] results in decreased cholesterol biosynthetic process, in Testis, Leydig Cells, Mitochondria (PMID 22476691)
- [Dimethoate co-treated with docosapentaenoic acid] results in decreased cholesterol biosynthetic process, in Testis, Leydig Cells, Mitochondria (PMID 22476691)
- [Dimethoate co-treated with Linoleic Acid] results in decreased cholesterol biosynthetic process, in Testis, Leydig Cells, Mitochondria (PMID 22476691)
- Dimethoate promotes the reaction [alpha-Linolenic Acid results in decreased cholesterol biosynthetic process], in Testis, Leydig Cells, Mitochondria (PMID 22476691)
- Dimethoate promotes the reaction [Eicosapentaenoic Acid results in decreased cholesterol biosynthetic process], in Testis, Leydig Cells, Mitochondria (PMID 22476691)
- Dimethoate results in decreased cholesterol biosynthetic process, in Testis, Leydig Cells, Mitochondria (PMID 22476691)
- Dimethoate results in decreased cholinesterase activity, in Pancreatic Stellate Cells, Cells, Cultured (PMID 30243730)
- [Chlorpyrifos co-treated with Dimethoate] affects creatinine metabolic process, in Serum (PMID 39419344)
- [[Chlorpyrifos co-treated with Dimethoate] affects creatinine metabolic process] which results in increased abundance of Creatinine, in Serum (PMID 39419344)
- Dimethoate results in decreased estradiol 17-beta-dehydrogenase activity, in Testis, Cells, Cultured (PMID 19579042)
- Dimethoate results in decreased estrogen biosynthetic process, in Plasma (PMID 19579042)
- [Chlorpyrifos co-treated with Dimethoate] affects glucose metabolic process, in Serum (PMID 39419344)
- [[Chlorpyrifos co-treated with Dimethoate] affects glucose metabolic process] which results in increased abundance of Glucose, in Serum (PMID 39419344)
- Dimethoate affects glucose metabolic process, in Serum (PMID 39419344)
- [Dimethoate affects glucose metabolic process] which results in increased abundance of Glucose, in Serum (PMID 39419344)
- Dimethoate results in increased glutathione biosynthetic process, in Testis, Cells, Cultured (PMID 19579042)
- Acetylcysteine inhibits the reaction [Dimethoate results in decreased glutathione derivative biosynthetic process], in Testis (PMID 26769589)
- Dimethoate results in decreased glutathione derivative biosynthetic process, in Testis (PMID 26769589)
- Acetylcysteine inhibits the reaction [Dimethoate affects glutathione metabolic process], in Testis (PMID 26769589)
- Acetylcysteine inhibits the reaction [[Dimethoate affects glutathione metabolic process] which results in decreased abundance of Glutathione], in Testis (PMID 26769589)
- [[Chlorpyrifos analog co-treated with Dimethoate] affects glutathione metabolic process] which results in decreased abundance of Glutathione, in Serum (PMID 39419344)
- [Chlorpyrifos co-treated with Dimethoate] affects glutathione metabolic process, in Serum (PMID 39419344)
- Dimethoate affects glutathione metabolic process, in Testis (PMID 26769589)
- Dimethoate affects glutathione metabolic process, in Serum (PMID 39419344)
- [Dimethoate affects glutathione metabolic process] which results in decreased abundance of Glutathione, in Testis (PMID 26769589)
- [Dimethoate affects glutathione metabolic process] which results in decreased abundance of Glutathione, in Serum (PMID 39419344)
- [Chlorpyrifos co-treated with Dimethoate] results in decreased glutathione peroxidase activity, in Serum (PMID 39419344)
- Dimethoate results in decreased glutathione peroxidase activity, in Serum (PMID 39419344)
- 6-hydroxy-2,5,7,8-tetramethylchroman-2-carboxylic acid inhibits the reaction [Dimethoate results in increased lipid catabolic process], in Testis, Cells, Cultured (PMID 19579042)
- 6-hydroxy-2,5,7,8-tetramethylchroman-2-carboxylic acid inhibits the reaction [rofecoxib promotes the reaction [Dimethoate results in increased lipid catabolic process]], in Testis, Cells, Cultured (PMID 19579042)
- alpha-Linolenic Acid inhibits the reaction [Dimethoate results in increased lipid catabolic process], in Testis, Leydig Cells, Mitochondria (PMID 22476691)
- Dimethoate promotes the reaction [8,11,14-Eicosatrienoic Acid results in increased lipid catabolic process], in Testis, Leydig Cells, Mitochondria (PMID 22476691)
- Dimethoate promotes the reaction [adrenic acid results in increased lipid catabolic process], in Testis, Leydig Cells, Mitochondria (PMID 22476691)
- Dimethoate promotes the reaction [Arachidonic Acid results in increased lipid catabolic process], in Testis, Leydig Cells, Mitochondria (PMID 22476691)
- Dimethoate promotes the reaction [docosapentaenoic acid results in increased lipid catabolic process], in Testis, Leydig Cells, Mitochondria (PMID 22476691)
- Dimethoate promotes the reaction [Linoleic Acid results in increased lipid catabolic process], in Testis, Leydig Cells, Mitochondria (PMID 22476691)
- Dimethoate results in increased lipid catabolic process, in Testis, Leydig Cells, Mitochondria (PMID 22476691)
- Dimethoate results in increased lipid catabolic process, in Testis, Cells, Cultured (PMID 19579042)
- Docosahexaenoic Acids inhibits the reaction [Dimethoate results in increased lipid catabolic process], in Testis, Leydig Cells, Mitochondria (PMID 22476691)
- docosapentaenoic acid inhibits the reaction [Dimethoate results in increased lipid catabolic process], in Testis, Leydig Cells, Mitochondria (PMID 22476691)
- Eicosapentaenoic Acid inhibits the reaction [Dimethoate results in increased lipid catabolic process], in Testis, Leydig Cells, Mitochondria (PMID 22476691)
- rofecoxib promotes the reaction [Dimethoate results in increased lipid catabolic process], in Testis, Cells, Cultured (PMID 19579042)
- Acetylcysteine inhibits the reaction [Dimethoate results in decreased lipid homeostasis], in Plasma (PMID 26769589)
- Acetylcysteine inhibits the reaction [[Dimethoate results in decreased lipid homeostasis] which results in decreased abundance of Cholesterol, HDL], in Plasma (PMID 26769589)
- Acetylcysteine inhibits the reaction [[Dimethoate results in decreased lipid homeostasis] which results in increased abundance of Cholesterol, VLDL], in Plasma (PMID 26769589)
- Acetylcysteine inhibits the reaction [[Dimethoate results in decreased lipid homeostasis] which results in increased abundance of Triglycerides], in Plasma (PMID 26769589)
- Dimethoate results in decreased lipid homeostasis, in Plasma (PMID 26769589)
- [Dimethoate results in decreased lipid homeostasis] which results in decreased abundance of Cholesterol, HDL, in Plasma (PMID 26769589)
- [Dimethoate results in decreased lipid homeostasis] which results in increased abundance of Cholesterol, VLDL, in Plasma (PMID 26769589)
- [Dimethoate results in decreased lipid homeostasis] which results in increased abundance of Triglycerides, in Plasma (PMID 26769589)
- Acetylcysteine inhibits the reaction [Dimethoate results in increased lipid oxidation], in Testis (PMID 26769589)
- Acetylcysteine inhibits the reaction [[Dimethoate results in increased lipid oxidation] which results in increased abundance of Malondialdehyde], in Testis (PMID 26769589)
- [Chlorpyrifos co-treated with Dimethoate] results in increased lipid oxidation, in Serum (PMID 39419344)
- [[Chlorpyrifos co-treated with Dimethoate] results in increased lipid oxidation] which results in increased abundance of Malondialdehyde, in Serum (PMID 39419344)
- Dimethoate results in increased lipid oxidation, in Testis (PMID 26769589)
- Dimethoate results in increased lipid oxidation, in Serum (PMID 39419344)
- [Dimethoate results in increased lipid oxidation] which results in increased abundance of Malondialdehyde, in Testis (PMID 26769589)
- [Dimethoate results in increased lipid oxidation] which results in increased abundance of Malondialdehyde, in Serum (PMID 39419344)
- [Chlorpyrifos co-treated with Dimethoate] results in increased necrotic cell death, in Uterus (PMID 39419344)
- Dimethoate results in increased nitric oxide biosynthetic process, in Testis, Cells, Cultured (PMID 19579042)
- [Dimethoate co-treated with alpha-Linolenic Acid] results in decreased phospholipase A2 activity, in Testis, Leydig Cells (PMID 22476691)
- [Dimethoate co-treated with Docosahexaenoic Acids] results in decreased phospholipase A2 activity, in Testis, Leydig Cells (PMID 22476691)
- [Dimethoate co-treated with docosapentaenoic acid] results in decreased phospholipase A2 activity, in Testis, Leydig Cells (PMID 22476691)
- [Dimethoate co-treated with Eicosapentaenoic Acid] results in decreased phospholipase A2 activity, in Testis, Leydig Cells (PMID 22476691)
- Acetylcysteine inhibits the reaction [Dimethoate results in decreased positive regulation of organ growth], in Testis (PMID 26769589)
- Dimethoate results in decreased positive regulation of organ growth, in Testis (PMID 26769589)
- Acetylcysteine inhibits the reaction [Dimethoate results in decreased positive regulation of superoxide dismutase activity], in Testis (PMID 26769589)
- Dimethoate results in decreased positive regulation of superoxide dismutase activity, in Testis (PMID 26769589)
- Acetylcysteine inhibits the reaction [Dimethoate results in decreased positive regulation of testosterone secretion], in Plasma (PMID 26769589)
- Dimethoate results in decreased positive regulation of testosterone secretion, in Plasma (PMID 26769589)
- 6-hydroxy-2,5,7,8-tetramethylchroman-2-carboxylic acid promotes the reaction [Dimethoate results in increased prostaglandin biosynthetic process], in Testis, Cells, Cultured (PMID 19579042)
- [Dimethoate co-treated with alpha-Linolenic Acid] results in increased prostaglandin biosynthetic process, in Testis, Leydig Cells (PMID 22476691)
- [Dimethoate co-treated with Docosahexaenoic Acids] results in decreased prostaglandin biosynthetic process, in Testis, Leydig Cells (PMID 22476691)
- [Dimethoate co-treated with docosapentaenoic acid] results in decreased prostaglandin biosynthetic process, in Testis, Leydig Cells (PMID 22476691)
- [Dimethoate co-treated with Eicosapentaenoic Acid] results in increased prostaglandin biosynthetic process, in Testis, Leydig Cells (PMID 22476691)
- Dimethoate results in increased prostaglandin biosynthetic process, in Testis, Leydig Cells (PMID 22476691)
- Dimethoate results in increased prostaglandin biosynthetic process, in Testis, Cells, Cultured (PMID 19579042)
- rofecoxib inhibits the reaction [Dimethoate results in increased prostaglandin biosynthetic process], in Testis, Cells, Cultured (PMID 19579042)
- Dimethoate results in increased protein oxidation, in Testis, Cells, Cultured (PMID 19579042)
- Dimethoate results in increased reactive oxygen species biosynthetic process, in Pancreatic Stellate Cells, Cells, Cultured (PMID 30243730)
- [Dimethoate co-treated with alpha-Linolenic Acid] results in decreased steroid delta-isomerase activity, in Testis, Leydig Cells (PMID 22476691)
- [Dimethoate co-treated with Arachidonic Acid] results in decreased steroid delta-isomerase activity, in Testis, Leydig Cells (PMID 22476691)
- Dimethoate inhibits the reaction [Docosahexaenoic Acids results in increased steroid delta-isomerase activity], in Testis, Leydig Cells (PMID 22476691)
- Dimethoate inhibits the reaction [docosapentaenoic acid results in increased steroid delta-isomerase activity], in Testis, Leydig Cells (PMID 22476691)
- Dimethoate promotes the reaction [8,11,14-Eicosatrienoic Acid results in decreased steroid delta-isomerase activity], in Testis, Leydig Cells (PMID 22476691)
- Dimethoate promotes the reaction [adrenic acid results in decreased steroid delta-isomerase activity], in Testis, Leydig Cells (PMID 22476691)
- Dimethoate promotes the reaction [docosapentaenoic acid results in decreased steroid delta-isomerase activity], in Testis, Leydig Cells (PMID 22476691)
- Dimethoate promotes the reaction [Linoleic Acid results in decreased steroid delta-isomerase activity], in Testis, Leydig Cells (PMID 22476691)
- Dimethoate results in decreased steroid delta-isomerase activity, in Testis, Leydig Cells (PMID 22476691)
- Eicosapentaenoic Acid inhibits the reaction [Dimethoate results in decreased steroid delta-isomerase activity], in Testis, Leydig Cells (PMID 22476691)
- [Chlorpyrifos co-treated with Dimethoate] results in decreased superoxide dismutase activity, in Serum (PMID 39419344)
- Dimethoate results in decreased superoxide dismutase activity, in Serum (PMID 39419344)
- 6-hydroxy-2,5,7,8-tetramethylchroman-2-carboxylic acid affects the reaction [Dimethoate results in decreased testosterone biosynthetic process], in Testis, Cells, Cultured (PMID 19579042)
- 8,11,14-Eicosatrienoic Acid inhibits the reaction [Dimethoate results in decreased testosterone biosynthetic process], in Testis, Leydig Cells (PMID 22476691)
- Dimethoate results in decreased testosterone biosynthetic process, in Testis, Leydig Cells (PMID 22476691)
- Dimethoate results in decreased testosterone biosynthetic process, in Plasma (PMID 19579042)
- Dimethoate results in decreased testosterone biosynthetic process, in Testis, Cells, Cultured (PMID 19579042)
- rofecoxib inhibits the reaction [Dimethoate results in decreased testosterone biosynthetic process], in Plasma (PMID 19579042)
- rofecoxib inhibits the reaction [Dimethoate results in decreased testosterone biosynthetic process], in Testis, Cells, Cultured (PMID 19579042)
- Dimethoate results in decreased testosterone dehydrogenase [NAD(P)] activity, in Testis, Cells, Cultured (PMID 19579042)
- [Chlorpyrifos co-treated with Dimethoate] affects triglyceride metabolic process, in Serum (PMID 39419344)
- [[Chlorpyrifos co-treated with Dimethoate] affects triglyceride metabolic process] which results in increased abundance of Triglycerides, in Serum (PMID 39419344)
- Dimethoate affects triglyceride metabolic process, in Serum (PMID 39419344)
- [Dimethoate affects triglyceride metabolic process] which results in increased abundance of Triglycerides, in Serum (PMID 39419344)
- Dimethoate affects urate metabolic process, in Serum (PMID 39419344)
- [Dimethoate affects urate metabolic process] which results in increased abundance of Uric Acid, in Serum (PMID 39419344)
- [Chlorpyrifos co-treated with Dimethoate] affects urea metabolic process, in Serum (PMID 39419344)
- [[Chlorpyrifos co-treated with Dimethoate] affects urea metabolic process] which results in increased abundance of Urea, in Serum (PMID 39419344)
- Dimethoate results in increased xenobiotic metabolic process, in Plasma (PMID 25967365)
- [Dimethoate results in increased xenobiotic metabolic process] which results in increased metabolism of Metoprolol, in Plasma (PMID 25967365)
